primary-amine oxidase (EC 1.4.3.21): catalytic mechanism

A group of enzymes that oxidise primary monoamines but have little or no activity towards diamines, such as histamine, or towards secondary and tertiary amines. They are copper quinoproteins (2,4,5-trihydroxyphenylalanine quinone) and are sensitive to inhibition by carbonyl-group reagents, such as semicarbazide. In some mammalian tissues the enzyme also functions as a vascular-adhesion protein (VAP-1).
Reference protein: Primary amine oxidase, tynA (P46883) of Escherichia coli (strain K12)
Reaction: water (CHEBI:15377) + 2-phenylethanaminium (CHEBI:225237) + dioxygen (CHEBI:15379) => ammonium (CHEBI:28938) + phenylacetaldehyde (CHEBI:16424) + hydrogen peroxide (CHEBI:16240)

Catalytic residues:
- Tyr496 (Tyr466 in PDB 1oac chain A, CATH 2.70.98.20), ptm, Tpq: covalent catalysis
- His554 (His524 in PDB 1oac chain A, CATH 2.70.98.20): metal ligand
- His556 (His526 in PDB 1oac chain A, CATH 2.70.98.20): metal ligand
- His719 (His689 in PDB 1oac chain A, CATH 2.70.98.20): metal ligand
- Tyr399 (Tyr369 in PDB 1oac chain A, CATH 2.70.98.20): electrostatic stabiliser
- Asp413 (Asp383 in PDB 1oac chain A, CATH 2.70.98.20): proton shuttle (general acid/base)

Mechanism proposal 1 (rating 3 of 3): The substrate is first deprotonated and then forms the substrate Schiff base C5 (step 1). Asp383 then abstracts a hydrogen from the methylene group (step 2), and a rearrangement leads to the product Schiff base (step 3). Hydrolysis releases the product aldehyde, leaving the enzyme in a reduced state (step 4). Reoxidation of the enzyme by molecular oxygen releases ammonia and hydrogen peroxide, and regenerates the active form
Step 1. 
References: The active site base controls cofactor reactivity in Escherichia coli amine oxidase: x-ray crystallographic studies with mutational variants. (PMID:10387067); Probing the catalytic mechanism of Escherichia coli amine oxidase using mutational variants and a reversible inhibitor as a substrate analogue. (PMID:11985492); Catalytic mechanism of the quinoenzyme amine oxidase from Escherichia coli: exploring the reductive half-reaction. (PMID:9048544); Visualization of dioxygen bound to copper during enzyme catalysis. (PMID:10576737); Mutation at a strictly conserved, active site tyrosine in the copper amine oxidase leads to uncontrolled oxygenase activity. (PMID:20684524); Exploring the roles of the metal ions in Escherichia coli copper amine oxidase. (PMID:20052994); Trapping of a dopaquinone intermediate in the TPQ cofactor biogenesis in a copper-containing amine oxidase from Arthrobacter globiformis. (PMID:17715921); Kinetic and structural studies on the catalytic role of the aspartic acid residue conserved in copper amine oxidase. (PMID:16566584); Active site rearrangement of the 2-hydrazinopyridine adduct in Escherichia coli amine oxidase to an azo copper(II) chelate form: a key role for tyrosine 369 in controlling the mobility of the TPQ-2HP adduct. (PMID:15683242); Role of the interactions between the active site base and the substrate Schiff base in amine oxidase catalysis. Evidence from structural and spectroscopic studies of the 2-hydrazinopyridine adduct of Escherichia coli amine oxidase. (PMID:15683241); A theoretical study of the mechanism for the biogenesis of cofactor topaquinone in copper amine oxidases. (PMID:15038754); doi:10.1021/bi011187p
